BTBD3: innate immunity interactions
Curated in InnateDB. Organism: Homo sapiens.

BTBD3 interacts with ELAVL1 (physical association; BTBD3 rna). anti bait coimmunoprecipitation, epithelial cell, cervical cancer cell line, PMID 19322201